Schematic representation illustrates the ethylene and abscisic acid (ABA) signaling pathways under salt stress conditions in Brassica napus
Multilayered Transcriptional Regulation Underlying Salt Tolerance in Rapeseed (Brassica napus L.) Revealed by Integrated Physiological and Transcriptomic Analyses. Sana Basharat, et al. Biology (Basel). 2026 Mar;15(5). PMC12984614, F5

The schematic representation illustrates the ethylene and abscisic acid (ABA) signaling pathways under salt stress conditions in Brassica napus. This figure integrates gene expression profiles into the principal regulatory pathways involved in the response to salt stress. On the left, the ethylene signaling cascade is depicted, involving RAN1, ETR/ERS, CTR1, MKK9, MPK3/6, and transcription factors like EIN2, EIN3/EIL, and ERF1, culminating in the activation of downstream defense genes, such as CHI-B and PDE1.2. On the right, the ABA signaling pathway is initiated by PYR/PYL receptors, leading to PP2C inhibition, SnRK2 activation, and subsequent activation of downstream kinases (MPK17, MKK3, MPK10/14) by an unknown mechanism of activation (?), which contribute to stress adaptation in plants. The activation of MPK6 also results in H2O2 signaling and CAT1 expression. Heatmaps display gene expression changes between control (CK) and salt-stressed plants based on z-scores: red signifies upregulation, and blue indicates downregulation. Each heatmap box represents a specific B. napus gene annotated in the pathway

Candidate Homo sapiens genes, from OCR of the figure and alias matching: EBF2, EBF1, AAT1
